acenaphthene
Mus musculus, Comparative Toxicogenomics Database, MeSH C042552

Acenaphthene results in increased activity of protein:
- Cyp1a2 (PMID 8001243)

Interactions in context:
- [acenaphthylene co-treated with acenaphthene co-treated with dibenzofuran co-treated with fluorene co-treated with phenanthrene co-treated with anthracene] results in increased expression of CYP1A2 mRNA (PMID 7750161)
